ATG7 (SGD:S000001214)
GO-CAM causal activity model. Organism: Saccharomyces cerevisiae S288C.

Annotated activities:
- ATG7 has Atg12 activating enzyme activity [mutant phenotype: PMID 10233150]
- ATG7 has Atg8 activating enzyme activity [mutant phenotype: PMID 11100732]
- ATG7 acts in protein modification by small protein conjugation [mutant phenotype: PMID 10233150]
- ATG7 acts in autophagy [mutant phenotype: PMID 23382696]
- ATG7 acts in C-terminal protein lipidation [mutant phenotype: PMID 12965207]
- ATG7 acts in C-terminal protein lipidation (input ATG8) [direct assay: PMID 19398890]
- ATG7 acts in nucleophagy [mutant phenotype: PMID 22768199]
- ATG7 acts in autophagy of mitochondrion [mutant phenotype: PMID 19793921]
- ATG7 acts in cytoplasm to vacuole targeting by the Cvt pathway [mutant phenotype: PMID 12965207]
- ATG7 acts in macroautophagy [mutant phenotype: PMID 12965207]
- ATG7 acts in piecemeal microautophagy of the nucleus [mutant phenotype: PMID 18701704]
- ATG7 has zinc ion binding [automatically integrated combinatorial: PMID 30358795]
Other statements:
- ATG7 (located in cytosol) [direct assay: PMID 10233150]
- ATG7 (located in membrane) [direct assay: PMID 10233148]
- ATG7 (located in mitochondrion) [high throughput direct assay: PMID 14576278]
- ATG7 (located in phagophore assembly site) [direct assay: PMID 18497569]